Automatic matches of the figure's words to Homo sapiens gene names (unchecked): INSR, EGF, EGFR, RHEB, MTOR

Caption: Proposed receptor tyrosine kinase (RTK)-mediated signaling pathways stimulating ecdysteroidogenesis in the YO based on data from the insect prothoracic gland (, ). YOs express both types of RTKs (). Growth factors, such as epidermal growth factor (EGF) or fibroblast growth factor (FGF), bind to EGF or FGF receptors, respectively, to activate the Ras/Raf/MEK/ERK signaling pathway. Insulin/insulin-like peptide (ILP) binds to insulin receptor (INSR) to activate PI3K/PDK/Akt and/or Ras/Raf/MEK/ERK signaling. Both pathways converge on mTOR signaling by phosphorylation of tuberous sclerosis complex (TSC) by Akt or ERK, respectively. ERK, extracellular signal-regulated kinase; IRS, insulin receptor substrate; MEK, MAPK/ERK kinase; PDK, protein 3-phosphoinositide-dependent protein kinase; PI3K, phosphoinositide 3-kinase (PI3K).
Paper: Signaling Pathways That Regulate the Crustacean Molting Gland. Donald L. Mykles. Front Endocrinol (Lausanne). 2021;12:674711. PMC8256442, F4
Pathway figure: Signaling Pathways That Regulate the Crustacean Molting Gland
